Reaction: NADP+ + Anthocyanidin reductase <-> Enzyme-NADP+ complex (SABIO-RK)

Vitis vinifera: anthocyanidin reductase (EC 1.3.1.77), ANR (Q5FB34). Source: Binding-equilibrium and kinetic studies of anthocyanidin reductase from Vitis vinifera (PMID 19772852).
  - NADP+ + Anthocyanidin reductase => Enzyme-NADP+ complex; tissue berry